A drug group

This drug group is Atopaxar.
KEGG drug group DG01348

## Members
* D09866  Atopaxar (USAN)
* D09867  Atopaxar hydrobromide (USAN)
